A KEGG ortholog group

Functional classification
- KEGG Orthology (KO) > Brite Hierarchies > Protein families: signaling and cellular processes > Antimicrobial resistance genes
- Enzymes > 2. Transferases > 2.3  Acyltransferases > 2.3.1  Transferring groups other than aminoacyl groups > 2.3.1.81  this ortholog
- Antimicrobial resistance genes > Gene variants > Aminoglycoside resistance genes > N-Acetyltransferases

This ortholog is aminoglycoside 3-N-acetyltransferase.
KEGG ortholog K00662
Symbol: aacC
EC: 2.3.1.81

Genes in model organisms
- Bacillus subtilis subsp. subtilis 168: yokD

Cross-references
- GO: 0046353

References
- Vliegenthart JS et al. Nucleotide sequence of the aacC3 gene, a gentamicin resistance determinant encoding aminoglycoside-(3)-N-acetyltransferase III expressed in Pseudomonas aeruginosa but not in Escherichia coli. Antimicrob Agents Chemother 35:892-7 (1991) PMID:1649572
- Shaw KJ et al. Molecular genetics of aminoglycoside resistance genes and familial relationships of the aminoglycoside-modifying enzymes. Microbiol Rev 57:138-63 (1993) PMID:8385262
